COX6A2: innate immunity interactions
Curated in InnateDB. Organism: Homo sapiens.

APP interacts with COX6A2 (physical association). protein array, PMID 21832049